Reaction: UDP + estrone 4-O-(beta-D-glucuronate) + H(+) = UDP-alpha-D-glucuronate + 4-hydroxyestrone
Mass and charge balanced.
Compounds:
- UDP (MNXM1102128; chebi:58223), C9H11N2O12P2, charge -3, SMILES O=C1C=CN([C@@H]2O[C@H](COP(=O)([O-])OP(=O)([O-])[O-])[C@@H](O)[C@H]2O)C(=O)N1
- estrone 4-O-(beta-D-glucuronate) (MNXM166389; chebi:136970), C24H29O9, charge -1, SMILES C[C@]12CC[C@@H]3C4=C(CC[C@H]3[C@@H]1CCC2=O)C(O[C@@H]1O[C@H](C(=O)[O-])[C@@H](O)[C@H](O)[C@H]1O)=C(O)C=C4
- H(+) (MNXM1; mnx:PROTON), H, charge 1, SMILES [H+]
- UDP-alpha-D-glucuronate (MNXM1104890; chebi:58052), C15H19N2O18P2, charge -3, SMILES O=C1C=CN([C@@H]2O[C@H](COP(=O)([O-])OP(=O)([O-])O[C@H]3O[C@H](C(=O)[O-])[C@@H](O)[C@H](O)[C@H]3O)[C@@H](O)[C@H]2O)C(=O)N1
- 4-hydroxyestrone (MNXM735073; chebi:87602), C18H22O3, charge 0, SMILES C[C@]12CC[C@@H]3C4=C(CC[C@H]3[C@@H]1CCC2=O)C(O)=C(O)C=C4

The same reaction in each source database:
- Rhea: 4-hydroxyestrone + UDP-alpha-D-glucuronate = estrone 4-O-(beta-D-glucuronate) + UDP + H(+)
- SABIO-RK: UDPglucuronate + 4-Hydroxyestrone = UDP + 4-Hydroxyestrone O-glucuronide

Names: glucuronosyltransferase
EC numbers: 2.4.1.17 (glucuronosyltransferase)
Source identifiers: Rhea 53060, SABIO-RK 6985
MetaNetX MNXR133102
